Automatic matches of the figure's words to Homo sapiens gene names (unchecked): NR1I2, JTB, ABL2, RERE, FBLIM1, GOPC, CA1, ADAM10, FRK, GLS, KCNJ3, CD36, FAT1

Caption: Regulation mechanism diagram of DEGs and differential metabolites (fats and amino acids). (a) Amino acid anabolism regulation network diagram. (b) Fatty acid anabolism regulation diagram. AA: argininosuccinic acid. The yellow rectangle represents the regulatory pathway, the red and blue rectangles denote the upregulated and downregulated genes, correspondingly; the yellow and green circles denote the upregulated and downregulated metabolites correspondingly, the circle with * represents the differential metabolite, and the gray signifies the undetected metabolite
Paper: Multi-Omics Reveals the Effect of Crossbreeding on Some Precursors of Flavor and Nutritional Quality of Pork. Qiangqiang Chen, et al. Foods. 2023 Sep;12(17). PMC10486348, F6
Pathway figure: Regulation mechanism diagram of DEGs and differential metabolites (fats and amino acids)
